# NEDD4
Organism: Homo sapiens

Complexes listed under this subunit:
SCNN1A, NEDD4 [PDB; PDB:2m3o]
NEDD4, ARRDC3 [PDB; PDB:4n7h]
NEDD4 x2 [PDB; PDB:3b7y, PDB:4n7f]
NEDD4-PI4K2A complex: NEDD4, PI4K2A [CORUM; PMID 23676666]
HT_SC_Cluster63: WWP2, USP5, NEDD4, USP13, ITCH, NEDD4L, USP28, WWP1, SMURF2, SMURF1, USP25 [Compleat]